Organism: Staphylococcus aureus (strain N315)

Sub-pathway: sn-glycerol 3-phosphate from glycerol
Step 1 of 1: Glycerol kinase, gene glpK (SA1141), UniProt P99113, EC 2.7.1.30
  glycerol + ATP = sn-glycerol 3-phosphate + ADP + H(+) [RHEA:21644]
  Regulation: Activated by phosphorylation and inhibited by fructose 1,6-bisphosphate (FBP).
  Function: Key enzyme in the regulation of glycerol uptake and metabolism. Catalyzes the phosphorylation of glycerol to yield sn-glycerol 3-phosphate.
  Evidence for the pathway: by sequence model

Sub-pathway: glycerone phosphate from sn-glycerol 3-phosphate (aerobic route)
Step 1 of 1: Aerobic glycerol-3-phosphate dehydrogenase, gene glpD (SA1142), UniProt Q7A5V7, EC 1.1.5.3
  a quinone + sn-glycerol 3-phosphate = dihydroxyacetone phosphate + a quinol [RHEA:18977]
  Cofactors: FAD
  Location: Cytoplasm

Pathway: glycerol degradation via glycerol kinase pathway (polyol metabolism) in Staphylococcus aureus (strain N315).
